PDZD4: innate immunity interactions
Curated in InnateDB. Organism: Homo sapiens.

APP interacts with PDZD4 (physical association). protein array, PMID 21832049